MNXR100336: Hydroxypyruvate reductase (NADPH)

Reaction: (R)-glycerate + NADP(+) = H(+) + 3-hydroxypyruvate + NADPH
Mass and charge balanced.
Compounds:
- (R)-glycerate (MNXM1136254; chebi:16659), C3H5O4, charge -1, SMILES O=C([O-])[C@H](O)CO
- NADP(+) (MNXM5; chebi:58349), C21H25N7O17P3, charge -3, SMILES NC(=O)C1=CC=C[N+]([C@@H]2O[C@H](COP(=O)([O-])OP(=O)([O-])OC[C@H]3O[C@@H](N4C=NC5=C4N=CN=C5N)[C@H](OP(=O)([O-])[O-])[C@@H]3O)[C@@H](O)[C@H]2O)=C1
- H(+) (MNXM1; mnx:PROTON), H, charge 1, SMILES [H+]
- 3-hydroxypyruvate (MNXM392; chebi:17180), C3H3O4, charge -1, SMILES O=C([O-])C(=O)CO
- NADPH (MNXM738702; chebi:57783), C21H26N7O17P3, charge -4, SMILES NC(=O)C1=CN([C@@H]2O[C@H](COP(=O)([O-])OP(=O)([O-])OC[C@H]3O[C@@H](N4C=NC5=C4N=CN=C5N)[C@H](OP(=O)([O-])[O-])[C@@H]3O)[C@@H](O)[C@H]2O)C=CC1
EC numbers: 1.1.1; 1.1.1.79 (glyoxylate reductase (NADP(+))); 1.1.1.81 (hydroxypyruvate reductase); 1.1.1.86 (ketol-acid reductoisomerase (NADP(+)))

The same reaction in each source database:
- BiGG HPYRRy (Hydroxypyruvate reductase (NADPH)): (R)-Glycerate + Nicotinamide adenine dinucleotide phosphate = H+ + Hydroxypyruvate + Nicotinamide adenine dinucleotide phosphate - reduced
- KEGG R01392 (D-glycerate:NADP+ 2-oxidoreductase): D-Glycerate + NADP+ <=> Hydroxypyruvate + NADPH + H+
- MetaCyc RXN0-300 (hydroxypyruvate reductase (NADP+)): D-glycerate + NADP+ <= H+ + 3-hydroxypyruvate + NADPH
- Rhea 18657: (R)-glycerate + NADP(+) = 3-hydroxypyruvate + NADPH + H(+)
- SABIO-RK 427: NADP+ + D-Glycerate = H+ + NADPH + 3-Hydroxypyruvate
- ModelSEED rxn01013 (D-Glycerate:NADP+ 2-oxidoreductase; D-glycerate dehydrogenase; Hydroxypyruvate reductase; Hydroxypyruvate reductase (NADPH); Hydroxypyruvate reductase-(NADP); R01392; hydroxypyruvate reductase (NADP+)): NADP + Glycerate = NADPH + H+ + Hydroxypyruvate
- ModelSEED rxn32531 (Hydroxypyruvate reductase-(NADP); D-Glycerate:NADP+ 2-oxidoreductase; D-glycerate dehydrogenase; Hydroxypyruvate reductase; Hydroxypyruvate reductase (NADPH); hydroxypyruvate reductase (NADP+); rxn400_x): NADP + Glycerate = NADPH + H+ + Hydroxypyruvate
- ModelSEED rxn38885 (D-glycerate dehydrogenase; D-Glycerate:NADP+ 2-oxidoreductase; HYDROXYPYRUVATE-REDUCTASE-RXN.m.chlamyexp.NADP_NADPH; Hydroxypyruvate reductase; Hydroxypyruvate reductase (NADPH); Hydroxypyruvate reductase-(NADP); hydroxypyruvate reductase (NADP+)): NADP + Glycerate = NADPH + H+ + Hydroxypyruvate
- VMH GLYDy: Nicotinamide adenine dinucleotide phosphate - reduced + h + 3-hydroxypyruvate => Nicotinamide adenine dinucleotide phosphate + D-glycerate
- VMH HPYRRy: h + Nicotinamide adenine dinucleotide phosphate - reduced + 3-hydroxypyruvate => Nicotinamide adenine dinucleotide phosphate + D-glycerate
